Exchange and demand reactions in Streptomyces clavuligerus
Subsystem of Streptomyces_clavuligerus_model_Sclav_iLT1021_xml (BioModels MODEL2408210002), a genome-scale metabolic model of Streptomyces clavuligerus. It holds 199 reactions.

Boundary reactions, cytoplasm, leaves the system: D-Xylulose; BIOMASS.

Boundary reactions, extracellular, leaves the system: Trehalose; 26dap_M; 2aadp; 2-Dehydro-3-deoxy-D-gluconate; 4-Aminobutanoate; 5-Amino-4-oxopentanoate; Acetate; Acetoacetate; Acetaldehyde; N-Acetyl-D-glucosamine; N-Acetyl-D-glucosamine 1-phosphate; O-Acetyl-L-serine; Adenine; Adenosine; Agmatine; 2-Oxoglutarate; Beta-Alanine; D-Alanine; L-Alanine; D-Alanyl-D-alanine; Allantoin; S-Adenosyl-L-methionine; AMP C10H12N5O7P; Aerobactin; L-Arginine; L-Asparagine; Arsenite; L-Aspartate; Butanesulfonate; Cadmium; cephc; Cys Gly C5H10N2O3S; Choline C5H14NO; Cholate c; Citrate; clavulanate; CMP C9H12N3O8P; CO2; Co2+; Core oligosaccharide lipid A; Coprogen; L-Carnitine; Cytosine; L-Cysteine; Cytidine; Decanoate (n-C10:0); Deoxycytidine; Dodecanoate (n-C12:0); DGMP C10H12N5O7P; Deoxyguanosine; Dihydroxyacetone; Deoxyinosine; DTMP C10H13N2O8P; DUMP C9H11N2O8P; Enterochelin; Ethanol; D-Fructose 6-phosphate; Formaldehyde; Ferric 2,3-dihydroxybenzoylserine; Fe(III)hydroxamate; Ferrichrome; Fe-enterobactin; Generic ferrioxamine-Fe-III; Formate; D-Fructose; Fumarate; D-Glucose 1-phosphate; Sn-Glycero-3-phosphocholine; Sn-Glycero-3-phosphoethanolamine; Glycerophosphoglycerol; Sn-Glycero-3-phospho-1-inositol; Glycerophosphoserine; D-Glucose 6-phosphate; D-Galactose; Alpha-D-Galactose 1-phosphate; D-Galactarate; D-Glucosamine 6-phosphate; Glycocholate; GDP C10H12N5O11P2; D-Glucose; D-Gluconate; D-Glucarate; L-Glutamine; L-Glutamate; Glycine; D-Glyceraldehyde; Glycine betaine; Glycerol 3-phosphate; glyc_R; Glycolate C2H3O3; GMP C10H12N5O8P; Reduced glutathione; GTP C10H12N5O14P3; Guanine; Hydrogen peroxide; Hydrogen sulfide; Hexadecanoate (n-C16:0); Hexadecenoate (n-C16:1); Mercury charged 2 Hg; L-Histidine; L-Homoserine; Hexanoate (n-C6:0); Hypoxanthine; L-Isoleucine; IMP C10H11N4O8P; Myo-Inositol; Inosine; Isethionic acid; KDO(2)-lipid IV(A); D-Lactate; L-Lactate; Lactose C12H22O11; L-Leucine; KDO(2)-lipid (A); Cold adapted KDO(2)-lipid (A); L-Lysine; D-Malate; L-Malate; Maltose C12H22O11; D-Mannose; D-Mannose 6-phosphate; L-Methionine; D-Mannitol; Two linked disacharide pentapeptide murein units (uncrosslinked, middle of chain); Three linked disacharide pentapeptide murein units (uncrosslinked, middle of chain); Nicotinate; NMN C11H14N2O8P; Nitrite; Nitrate; Superoxide anion; Octadecanoate (n-C18:0); Octadecenoate (n-C18:1); Octanoate (n-C8:0); L Ornithine C5H13N2O2; Orotate C5H3N2O4; Phenylacetaldehyde; Peptide C2H4NO2RC2H2NOR; L-Phenylalanine; Phenethyl acetate C10H12O2; pnto_R; polyam; L-Proline; O-Phospho-L-serine; Putrescine; Pyruvate; Alpha-D-Ribose 5-phosphate; D-Ribose; D-Serine; L-Serine; Shikimate.

Boundary reactions, extracellular, leaves the system: Sulfite; Spermidine; Spermine C10H30N4; Succinate; Sucrose C12H22O11; Taurocholic acid C26H45NO7S; Thiamin; L-Threonine; Thymine C5H6N2O2; Thymidine C10H14N2O5; L-Tryptophan; Tetradecanoate (n-C14:0); Tetradecenoate (n-C14:1); L-Tyrosine; UDP-N-acetyl-D-glucosamine; UDP-N-acetyl-D-galactosamine; UDPglucose; UDPgalactose; UDP-D-glucuronate; UMP C9H11N2O9P; Uracil; Urea CH4N2O; Uridine; L-Valine; Xanthine; Xanthosine 5'-phosphate; 2_camelidiclavam; 2_foxmclavam; 2_hdxmclavam; 8_hdxalaclavam; clavam2carb; alaclavam.

Boundary reactions, extracellular, both ways: Calcium; Cu+; Copper; Fe2+; Glycerol; H+; H2O; Magnesium; Manganese; Sodium; Ammonium; Nickel; O2; Phosphate; Sulfate.